# ufm1-conjugating enzyme 1
KEGG ortholog K12165
Symbol: UFC1

[Diseases]
  Neurodevelopmental disorder with defects of ubiquitin-proteasome system (H02715)

[Functional classification]
  KEGG Orthology (KO) > Brite Hierarchies > Protein families: genetic information processing > Ubiquitin system
  Ubiquitin system > Ubiquitin-conjugating enzymes (E2) > UBL-conjugating enzymes

[Genes in model organisms]
  Homo sapiens (human): UFC1
  Mus musculus (house mouse): Ufc1
  Drosophila melanogaster (fruit fly): Ufc1
  Caenorhabditis elegans (nematode): ufc-1
  Arabidopsis thaliana (thale cress): AT1G27530
  Rattus norvegicus (rat): Ufc1
  Danio rerio (zebrafish): ufc1
  Oryza sativa japonica (Japanese rice): 4348269

[References]
  Komatsu M et al. A novel protein-conjugating system for Ufm1, a ubiquitin-fold modifier. EMBO J 23:1977-86 (2004) PMID:15071506
